Pathway figure: MicroRNAs upregulated in OSCC repress multiple genes in the p53 signaling pathway
Paper: Oral squamous cell carcinoma: microRNA expression profiling and integrative analyses for elucidation of tumourigenesis mechanism. Mayakannan Manikandan, et al. Mol Cancer. 2016;15:28. PMC4823852, F8
Possible Homo sapiens genes, matched automatically to the figure's text: CDK2, ATM, ATR, FAS, E2F1, MYC, BID, BAX, CASP9, CASP3, PIGS, MDM2, PERP, RRAS, TSC2, PTEN, COP1, SIAH1
Possible Mus musculus genes, matched automatically to the figure's text: Cdk2, Atm, Atr, Fas, E2f1, Myc, ras, Bid, Bax, Casp9, Casp3, Pigs, Mdm2, Perp, Rras, Tsc2, Pten, Cop1

Caption: MicroRNAs upregulated in OSCC repress multiple genes in the p53 signaling pathway. Shown here are the 4 miRNAs significantly upregulated in OSCC and their validated target genes that participate in the p53 signaling pathway (hsa04115). Blue rectangles represent the miRNAs, yellow rectangles represent genes targeted by only one miRNA, and orange rectangles represent genes targeted by more than one miRNA. Green rectangles represent genes that are not targeted by any miRNA studied herein. Figure developed from the output of Diana miRpath V.2
